Impairment insulin signaling in endothelial hyperglycemic environment
Cardiovascular Action of Insulin in Health and Disease: Endothelial L-Arginine Transport and Cardiac Voltage-Dependent Potassium Channels. Sebastián Dubó, et al. Front Physiol. 2016;7:74. PMC4791397, Figure 1

Impairment insulin signaling in endothelial hyperglycemic environment. In physiological state, insulin induces a signaling pathway that involves the activation of phosphatidylinositol 3-kinase (PI3K), mitogen activated protein kinase (MAPK), and specificity protein 1 (Sp1). This pathway induces the transcriptional activity of the SLC7A1 gene and the plasma membrane expression of hCAT-1 for increased the L-arginine transport and nitric oxide (NO) synthesis in endothelial cells. In hyperglycaemia, insulin resistance causes deterioration of intracellular signaling that reduces the transcriptional activity of SLC7A1, diminishing the L-arginine transport and NO synthesis. Also the insulin resistance abolishes the antioxidant capacity of the hormone, increasing the reactive oxygen species (ROS) and lowering the bioavailability of NO through the reaction with superoxide () to form peroxynitrite (ONOO−).

Possible Homo sapiens genes, matched automatically to the figure's text: MAPK8, MAPK13, MAPK14, MAPK11, NOS3, SLC7A1, PIK3R3, MAPK12, NFKB1, NFKB2, REL, RELA, MAPK9, PIK3R5, PIK3R4, MAPK1, PIK3CA, MAPK10, PIK3CG, PIK3R6, SP1, RELB, PIK3CD, MAPK3, PIK3CB
